PARVB (Homo sapiens): relations recorded in Comparative Toxicogenomics Database
This database curates links between chemicals and genes. Its gene-to-gene pairs are inferred by rule, often only because both genes are linked to the same chemical, so the cited papers may not show a direct effect.

PARVB is affected by 2,2',4,4'-Tetrabromodiphenyl ether [PMID 31675489]; 4,4'-sulfonyldiphenol [PMID 31601247]; Aflatoxin B2 alpha [PMID 30157460]; Arsenic [PMID 25304211]; CGP 52608 [PMID 28238834]; FR900359 [PMID 37730182]; aflatoxin B1 [PMID 22100608, 27153756, 30157460]; aristolochic acid A [PMID 33212167]; atrazine [PMID 22378314]; belinostat [PMID 27188386]; benzo[a]pyrene [PMID 27901495]; benzo[a]pyrene diol epoxide I [PMID 20018196]; bisphenol A [PMID 31601247]; bisphenol F [PMID 31601247]; cobalt dichloride [PMID 19376846]; formaldehyde [PMID 23649840]; methyl methanesulfonate [PMID 23649840]; methylarsonous acid [PMID 23487506]; selenomethionine [PMID 17222674]; temozolomide [PMID 31758290].
PARVB is in a complex with RORA.